Pathway figure: FOXO1 in cancer: context-dependent roles, microRNA regulation, and therapeutic opportunities
Paper: FOXO1 in cancer: context-dependent roles, microRNA regulation, and therapeutic opportunities. Irene Chien Chien Ngu, et al. Discov Oncol. 2026 Dec;17(NA). PMC13237409, F4
Possible Homo sapiens genes, matched automatically to the figure's text: FOXO1, BCL2, BAX

Caption: Two key pathways through which FOXO1 achieves its tumour suppressive outcomes
